apigenin glycosides biosynthesis

Source: MetaCyc pathway diagram

Processes:
1. apigenin + UDP-α-D-glucose => UDP + apigenin 7-O-β-D-glucoside
   catalysed by: flavone 7-O-β-glucosyltransferase
2. malonyl-CoA + apigenin 7-O-β-D-glucoside => coenzyme A + apigenin 7-O-(6-malonyl-β-D-glucoside)
   catalysed by: isoflavone-7-O-β-glucoside 6''-O-malonyltransferase
3. UDP-D-apiose + apigenin 7-O-β-D-glucoside => H+ + UDP + apigenin 7-O-[β-D-apiosyl-(1→2)-β-D-glucoside]
   catalysed by: flavone apiosyltransferase
4. apigenin 7-O-β-D-glucoside + UDP-β-L-rhamnose => H+ + apigenin 7-O-neohesperidoside + UDP
   catalysed by: flavanone 7-O-glucoside 2''-O-β-L-rhamnosyltransferase
5. apigenin 7-O-β-D-glucoside + UDP-α-D-glucose => apigenin-7-O-gentiobioside + H+ + UDP
   catalysed by: flavonoid glucoside 1,6-glucosyltransferase (needs or is activated by (-)-methyl jasmonate)

Identifier: PWY-6010
